Type: peptide

Targets:
1. C5a1 receptor [C5AR1] (agonist, full agonist; pIC50 9.1-9.2; human; PMID 15661745, 10602324)
2. C5a1 receptor [C5AR1] (agonist, full agonist; pEC50 8.0-9.0; human; PMID 10602324, 9881961)
3. C5a2 receptor [C5AR2] (agonist, full agonist; pEC50 8.9; human; PMID 11773063)
4. C5a2 receptor [C5AR2] (agonist, full agonist; pIC50 8.0-8.6; human; PMID 11773063, 12899627)

Ligand: C5a